NPC1L1, NPC1 (Niemann-Pick disease, type C1, gene)-like 1 (Macaca mulatta)
============================================================

Lipid-related gene in the LIPID MAPS Proteome Database (LMP014419). Gene ID 699235. UniProt A0MJA5.

Alternate names: Niemann-Pick C1-like protein 1; Niemann-Pick C1-like 1 protein;
Map Location: chromosome:3
KEGG pathways: Fat digestion and absorption
GO function: hedgehog receptor activity (IEA)
GO process: cholesterol transport (IEA)
GO component: integral component of membrane (IEA)
Domains: Niemann-Pick C type protein; Patched; Sterol-sensing domain